olivetol
Homo sapiens, Comparative Toxicogenomics Database, MeSH C016630

Olivetol results in decreased activity of protein:
- CYP1A1 (PMID 24667653)
- CYP2D6 (PMID 21821735)

Olivetol results in increased expression of mRNA:
- CYP1A1 (PMID 26187180)
